Rnaseh2b (MGI:MGI:1914403)
GO-CAM causal activity model. Organism: Mus musculus.

Annotated activities:
- Rnaseh2b acts causally upstream of or within regulation of DNA damage checkpoint [mutant phenotype: PMID 22802351]
- Rnaseh2b acts causally upstream of or within positive regulation of fibroblast proliferation [mutant phenotype: PMID 22802351]
- Rnaseh2b acts causally upstream of or within in utero embryonic development [mutant phenotype: PMID 22802351]
- Rnaseh2b acts causally upstream of or within regulation of G2/M transition of mitotic cell cycle [mutant phenotype: PMID 22802351]
- Rnaseh2b acts causally upstream of or within ribonucleotide metabolic process [mutant phenotype: PMID 22802351]
- Rnaseh2b acts causally upstream of or within negative regulation of gene expression [mutant phenotype: PMID 22802351]
Other statements:
- Rnaseh2b (part of ribonuclease H2 complex) [direct assay: PMID 19923215]